MNXR183277: amorpha-4,11-diene,NADPH:oxygen oxidoreductase (12-hydroxylating)

Reaction: (+)-artemisinate (MNXM13415) + 3 NADP(+) (MNXM5) + 4 H2O (WATER) = 2 H(+) (MNXM1) + (+)-amorpha-4,11-diene (MNXM3912) + 3 O2 (MNXM735438) + 3 NADPH (MNXM738702)
Mass and charge balanced.
Compounds:
- (+)-artemisinate (MNXM13415; chebi:64782), C15H21O2, charge -1, SMILES C=C(C(=O)[O-])[C@@H]1CC[C@@H](C)[C@@H]2CCC(C)=C[C@@H]21
- NADP(+) (MNXM5; chebi:58349), C21H25N7O17P3, charge -3, SMILES NC(=O)C1=CC=C[N+]([C@@H]2O[C@H](COP(=O)([O-])OP(=O)([O-])OC[C@H]3O[C@@H](N4C=NC5=C4N=CN=C5N)[C@H](OP(=O)([O-])[O-])[C@@H]3O)[C@@H](O)[C@H]2O)=C1
- H2O (WATER; mnx:WATER), H2O, charge 0, SMILES [H]O[H]
- H(+) (MNXM1; mnx:PROTON), H, charge 1, SMILES [H+]
- (+)-amorpha-4,11-diene (MNXM3912; chebi:52026), C15H24, charge 0, SMILES C=C(C)[C@@H]1CC[C@@H](C)[C@@H]2CCC(C)=C[C@@H]21
- O2 (MNXM735438; chebi:15379), O2, charge 0, SMILES O=O
- NADPH (MNXM738702; chebi:57783), C21H26N7O17P3, charge -4, SMILES NC(=O)C1=CN([C@@H]2O[C@H](COP(=O)([O-])OP(=O)([O-])OC[C@H]3O[C@@H](N4C=NC5=C4N=CN=C5N)[C@H](OP(=O)([O-])[O-])[C@@H]3O)[C@@H](O)[C@H]2O)C=CC1

The same reaction in each source database:
- ModelSEED rxn39972 (amorpha-4,11-diene,NADPH:oxygen oxidoreductase (12-hydroxylating)): 3 NADPH + 3 O2 + 2 H+ + Amorpha-4,11-diene = 4 H2O + 3 NADP + artemisinate
